Automatic matches of the figure's words to Homo sapiens gene names (unchecked): CAMK2A, PIK3CA, PIK3CB, PIK3CD, PIK3CG, PIK3R3, PIK3R4, PIK3R5, PIK3R6, PIK3R1, PIK3R2, AKT1, AKT2, AKT3, PDK1, PDPK1, RHOJ, WAS

Caption: This study identifies CaMKII‐α as a therapeutic target for TCL and reports the discovery of Evans Blue, a selective small‐molecule inhibitor of CaMKII‐α, through high‐throughput screening (HTS). Experiments demonstrate that Evans Blue can inhibit TCL cell proliferation by modulating the PI3K‐AKT signaling pathway. These findings confirm the efficacy of Evans Blue in treating TCL and highlight its potential as a novel therapeutic agent
Paper: Evans Blue Acts as a Selective Inhibitor of CaMKII‐α to Impede the Progression of TCL Identified by HTS
. Jianru Tian, et al. Cancer Sci. 2025 Jul;116(7). PMC12210032, F7
Pathway figure: This study identifies CaMKII‐A as a therapeutic target for TCL and reports the discovery of Evans Blue, a selective small‐molecule inhibitor of CaMKII‐A, through high‐throughput screening (HTS)
